Causal activity model. Organism: Danio rerio.

1. activity of pi4kb [PMID 33358778]
   is causally upstream of or within cilium assembly [PMID 33358778]
2. activity of pi4kb [PMID 33358778]
   is causally upstream of or within inner ear receptor cell development [PMID 33358778]
Other statements:
- inner ear receptor cell development
- molecular_function
- pi4kb

Gene products: pi4kb

Model: inner ear hair cell development and ciliogenesis enabled by pi4kb (D.rerio)